Rhot2 (MGI:MGI:2384892)
Organism: Mus musculus
Type: Gene Ontology causal activity model

Other statements:
- Rhot2 (located in mitochondrial inner membrane) [PMID 12865426]
- Rhot2 (located in mitochondrion) [PMID 18614015]